Kinetic measurements of one enzymatic reaction
Homo sapiens: sterol O-acyltransferase (EC 2.3.1.26), SOAT1 (P35610). Source: Structural basis for catalysis and substrate specificity of human ACAT1 (PMID 32433614).
  - forward direction; rate law Michaelis-Menten; recombinant; 22 °C; concentration(Cholesterol) 0.012 M, Vmax 1.612e-06 ± 1.567e-07 mol s^-1 g^-1, concentration(unknown compound) 0.06 mg/ml, concentration((11Z)-Octadecenoyl-CoA) 0 to 8e-05 M, Km((11Z)-Octadecenoyl-CoA) 2e-05 ± 5.6e-06 M

Reaction: Cholesterol + (11Z)-Octadecenoyl-CoA <-> Coenzyme A + Cholesteryl (11Z)-octadecenoate (SABIO-RK)